Complex: AJUBA-CCAR2-CREBBP-ESR1 complex
Species: Homo sapiens
Database: CORUM
Description: AJUBA recruits CCAR2 (DBC1) and CREBBP (CBP/p300) to acetylate estrogen receptor alpha (ESR1) and enhances ESR1 target gene expression in breast cancer cells. The co-expression of CCAR2, CREBBP and AJUBA activates the transcriptional activity of ESR1 maximally. The interaction between AJUBA and ESR1 does not require ligand, but can be markedly enhanced by the ligand binding to ESR1.
Synonyms: AJUBA-P300-DBC1-ESR1 complex
Functions: nucleus; response to estradiol; cellular response to hormone stimulus; positive regulation of DNA-templated transcription
Drugs: Using luciferase reporter gene experiments in HEK293 cells, it was shown that estradiol (E2) increases the activity of the AJUBA-CCAR2-CREBBP-ESR1 complex (PMID: 11029037).
Cell line: T47D cells; HEK293 cells
Purification: coimmunoprecipitation; chromatin immunoprecipitation assay
Reference: PMID 11029037

Subunits (4):
- AJUBA (ajuba LIM protein): LIM domain-containing protein ajuba
- ESR1 (estrogen receptor 1): Estrogen receptor
- CCAR2 (cell cycle and apoptosis regulator 2): Cell cycle and apoptosis regulator protein 2
- CREBBP (CREB binding lysine acetyltransferase): CREB-binding protein
